Pathway figure: Control of endotoxin tolerance by AhR
Paper: LeA(H)Rning self-control. Francisco J Quintana. Cell Res. 2014 Oct;24(10):1155-1156. PMC4185356, F1
Automatic matches of the figure's words to Homo sapiens gene names (unchecked): AHR, IDO1, TLR4, TDO2

Caption: Control of endotoxin tolerance by AhR. TDO2 expression induced by LPS in a TLR4-dependent manner results in the production of L-Kyn and the activation of AhR in cells of the innate immune system. AhR activation induces IDO1 expression through its genomic signaling pathway, and also triggers IDO1 phosphorylation as a result of c-SRC activation through its non-genomic signaling pathway, resulting in the establishment of endotoxin tolerance.
